Tuba1a mouse PMID:21041996
Organism: Mus musculus
Type: Gene Ontology causal activity model
Gene products: Tuba1a

Activities:
1. activity of Tuba1a [PMID 21041996]
   part of: neuron migration [PMID 21041996]
2. activity of Tuba1a [PMID 21041996]
   part of: dentate gyrus development [PMID 21041996]
3. activity of Tuba1a [PMID 21041996]
   part of: neurogenesis [PMID 21041996]